EC 2.5.1.15: dihydropteroate synthase (BRENDA) (part 2 of 5)
Reaction: (7,8-dihydropterin-6-yl)methyl diphosphate + 4-Aminobenzoate = diphosphate + 7,8-dihydropteroate

Protein in Escherichia coli: studied in [Roland 1979, Richey 1969, Richey 1971, Vedantam 1998, Eagon 1989, Brockmann 2005, Nasr 2020]; folP (P0AC13) [Dennis 2018, Das 2019]
Natural substrates and products in Escherichia coli: 2-amino-4-hydroxy-6-hydroxymethyl-7,8-dihydropteridine diphosphate + 4-aminobenzoate -> diphosphate + 7,8-dihydropteroate [Roland 1979, Richey 1971]; 2-amino-4-hydroxy-6-hydroxymethyl-7,8-dihydropteridine diphosphate + sulfamethoxazole -> diphosphate + dihydropterin-sulfamethoxazole [Roland 1979]; (7,8-dihydropterin-6-yl)methyl diphosphate + 4-aminobenzoate -> diphosphate + 7,8-dihydropteroate [Nasr 2020]; 6-hydroxymethyl-7,8-dihydropterin diphosphate + 4-aminobenzoate -> diphosphate + 7,8-dihydropteroate [Dennis 2018]
Substrates and products in Escherichia coli: 2-amino-4-hydroxy-6-hydroxymethyl-7,8-dihydropteridine diphosphate + sulfanilamide -> diphosphate + dihydropterin-sulfanilamide [Roland 1979]; 2-amino-4-hydroxy-6-hydroxymethyl-7,8-dihydropteridine diphosphate + sulfathiazole -> diphosphate + dihydropterin-sulfathiazole [Roland 1979]; 2-amino-4-hydroxy-6-hydroxymethyl-7,8-dihydropteridine diphosphate + 4-aminobenzoate -> diphosphate + 7,8-dihydropteroate [Richey 1969, Vedantam 1998]
Metals and ions in Escherichia coli: Mg2+ (required to synthesize product) [Richey 1969, Richey 1971]
Inhibitors (-) in Escherichia coli: sulfamethoxazole (competitive to 4-aminobenzoate) [Roland 1979]; sulfanilamide [Roland 1979]; sulfathiazole (competitive to 4-aminobenzoate) [Roland 1979, Richey 1971, Vedantam 1998]; sulfonamide (competitive to 4-aminobenzoate) [Roland 1979, Richey 1971]; 7,8-Dihydropteroic acid [Richey 1969, Richey 1971]; phosphanilic acid (28% inhibition at 2.0 mM, complete inhibition at 20 mM) [Eagon 1989]; Sulfadiazine (0.2 mM, complete inhibition) [Eagon 1989]; (E)-2-cyano-N-(4-[[(3,4-dimethylisoxazol-5-yl)amino]sulfonyl]phenyl)-3-(ethylamino)-3-(2',3',4',6'-tetra-O-acetyl-beta-D-glucopyranosylthio)acrylamide [Nasr 2020]; (E)-2-cyano-N-(4-[[(3,4-dimethylisoxazol-5-yl)amino]sulfonyl]phenyl)-3-(ethylamino)-3-(ethylthio)-acrylamide [Nasr 2020]; (E)-2-cyano-N-(4-[[(3,4-dimethylisoxazol-5-yl)amino]sulfonyl]phenyl)-3-(ethylamino)-3-mercapto-acrylamide [Nasr 2020]; (E)-2-cyano-N-(4-[[(3,4-dimethylisoxazol-5-yl)amino]sulfonyl]phenyl)-3-(methylamino)-3-(2',3',4',6'-tetra-O-acetyl-beta-D-glucopyranosylthio)acrylamide [Nasr 2020]; (E)-2-cyano-N-(4-[[(3,4-dimethylisoxazol-5-yl)amino]sulfonyl]phenyl)-3-mercapto-3-(methylamino)acrylamide [Nasr 2020]; (E)-3-(allylamino)-2-cyano-N-(4-[[(3,4-dimethylisoxazol-5-yl) amino]sulfonyl]phenyl)-3-(2',3',4',6'-tetra-O-acetyl-beta-D-galactopyranosylthio)acrylamide [Nasr 2020]; (E)-3-(allylamino)-2-cyano-N-(4-[[(3,4-dimethylisoxazol-5-yl)amino]sulfonyl]phenyl)-3-(2',3',4',6'-tetra-O-acetyl-beta-D-glucopyranosylthio)acrylamide [Nasr 2020]; (E)-3-(allylamino)-2-cyano-N-(4-[[(3,4-dimethylisoxazol-5-yl)amino]sulfonyl]phenyl)-3-(ethylthio)-acrylamide [Nasr 2020]; 2-(2-amino-6-oxo-6,9-dihydro-1H-purin-8-yl)-N,N-diethylacetamide [Dennis 2018]; 2-(2-amino-6-oxo-6,9-dihydro-1H-purin-8-yl)-N,N-dimethylacetamide [Dennis 2018]; 2-(2-amino-6-oxo-6,9-dihydro-1H-purin-8-yl)-N-(2-methylpropyl)acetamide [Dennis 2018]; 2-(2-amino-6-oxo-6,9-dihydro-1H-purin-8-yl)-N-(3-methylbenzyl)acetamide [Dennis 2018]; 2-(2-amino-6-oxo-6,9-dihydro-1H-purin-8-yl)-N-butylacetamide [Dennis 2018]; 2-(2-amino-6-oxo-6,9-dihydro-1H-purin-8-yl)-N-cyclohexylacetamide [Dennis 2018]; 2-(2-amino-6-oxo-6,9-dihydro-1H-purin-8-yl)-N-cyclopropylacetamide [Dennis 2018]; 2-(2-amino-6-oxo-6,9-dihydro-1H-purin-8-yl)-N-ethyl-N-methylpropanamide [Dennis 2018]; 2-(2-amino-6-oxo-6,9-dihydro-1H-purin-8-yl)-N-methylacetamide [Dennis 2018]; 2-(2-amino-6-oxo-6,9-dihydro-1H-purin-8-yl)-N-phenylacetamide [Dennis 2018]; 2-(2-amino-6-oxo-6,9-dihydro-1H-purin-8-yl)-N-tert-butylacetamide [Dennis 2018]
Inhibitors (-) in Escherichia coli: 2-amino-8-(2-hydroxyethyl)-1,9-dihydro-6H-purin-6-one [Dennis 2018]; 2-amino-8-(2-oxopropyl)-1,9-dihydro-6H-purin-6-one [Dennis 2018]; 2-amino-8-(3-hydroxypropyl)-1,9-dihydro-6H-purin-6-one [Dennis 2018]; 2-amino-8-(benzylsulfanyl)-9-methyl-1,9-dihydro-6H-purin-6-one [Dennis 2018]; 2-amino-8-(methylsulfanyl)-1,9-dihydro-6H-purin-6-one [Dennis 2018]; 2-amino-8-(morpholin-4-yl)-1,9-dihydro-6H-purin-6-one [Dennis 2018]; 2-amino-8-(phenylethynyl)-1,9-dihydro-6H-purin-6-one [Dennis 2018]; 2-amino-8-bromo-1,9-dihydro-6H-purin-6-one [Dennis 2018]; 2-amino-8-hydroxy-1,9-dihydro-6H-purin-6-one [Dennis 2018]; 2-amino-8-hydroxy-9-methyl-1,9-dihydro-6H-purin-6-one [Dennis 2018]; 2-amino-8-methyl-1,9-dihydro-6H-purin-6-one [Dennis 2018]; 2-amino-8-[(2,3-dimethylbenzyl)sulfanyl]-1,9-dihydro-6H-purin-6-one [Dennis 2018]; 2-amino-8-[(2,4-difluorobenzyl)sulfanyl]-1,9-dihydro-6H-purin-6-one [Dennis 2018]; 2-amino-8-[(2,5-dimethylbenzyl)sulfanyl]-1,9-dihydro-6H-purin-6-one [Dennis 2018]; 2-amino-8-[(2-bromobenzyl)sulfanyl]-1,9-dihydro-6H-purin-6-one [Dennis 2018]; 2-amino-8-[(2-chlorobenzyl)sulfanyl]-1,9-dihydro-6H-purin-6-one [Dennis 2018]; 2-amino-8-[(2-fluoro-3-methylbenzyl)sulfanyl]-1,9-dihydro-6H-purin-6-one [Dennis 2018]; 2-amino-8-[(2-fluoro-5-methylbenzyl)sulfanyl]-9-methyl-1,9-dihydro-6H-purin-6-one [Dennis 2018]; 2-amino-8-[(2-fluorobenzyl)sulfanyl]-1,9-dihydro-6H-purin-6-one [Dennis 2018]; 2-amino-8-[(2-methylbenzyl)sulfanyl]-1,9-dihydro-6H-purin-6-one [Dennis 2018]; 2-amino-8-[(2-nitrobenzyl)sulfanyl]-1,9-dihydro-6H-purin-6-one [Dennis 2018]; 2-amino-8-[(3,4-difluorobenzyl)sulfanyl]-1,9-dihydro-6H-purin-6-one [Dennis 2018]; 2-amino-8-[(3,5-dimethylbenzyl)sulfanyl]-1,9-dihydro-6H-purin-6-one [Dennis 2018]; 2-amino-8-[(3-methoxybenzyl)sulfanyl]-1,9-dihydro-6H-purin-6-one [Dennis 2018]; 2-amino-8-[(3-methylbenzyl)sulfanyl]-1,9-dihydro-6H-purin-6-one [Dennis 2018]; 2-amino-8-[(4-fluoro-2-methylbenzyl)sulfanyl]-1,9-dihydro-6H-purin-6-one [Dennis 2018]; 2-amino-8-[(4-fluoro-3-methylbenzyl)sulfanyl]-1,9-dihydro-6H-purin-6-one [Dennis 2018]; 2-amino-8-[(4-fluorobenzyl)sulfanyl]-1,9-dihydro-6H-purin-6-one [Dennis 2018]; 2-amino-8-[(naphthalen-1-ylmethyl)sulfanyl]-1,9-dihydro-6H-purin-6-one [Dennis 2018]; 2-amino-8-[(naphthalen-2-ylmethyl)sulfanyl]-1,9-dihydro-6H-purin-6-one [Dennis 2018]; 2-amino-8-[(pyridin-4-ylmethyl)sulfanyl]-1,9-dihydro-6H-purin-6-one [Dennis 2018]; 2-amino-8-[2-(4-bromophenyl)-2-oxoethyl]-1,9-dihydro-6H-purin-6-one [Dennis 2018]
Inhibitors (-) in Escherichia coli: 2-amino-8-[2-(4-methoxyphenyl)-2-oxoethyl]-1,9-dihydro-6H-purin-6-one [Dennis 2018]; 2-amino-8-[2-(morpholin-4-yl)-2-oxoethyl]-1,9-dihydro-6H-purin-6-one [Dennis 2018]; 2-amino-8-[[(6,6-difluorocyclohexa-2,4-dien-1-yl)methyl]sulfanyl]-1,9-dihydro-6H-purin-6-one [Dennis 2018]; 2-amino-9-benzyl-8-sulfanyl-1,9-dihydro-6H-purin-6-one [Dennis 2018]; 2-amino-9-ethyl-8-sulfanyl-1,9-dihydro-6H-purin-6-one [Dennis 2018]; 2-amino-9-methyl-1,9-dihydro-6H-purin-6-one [Dennis 2018]; 2-amino-9-methyl-8-sulfanyl-1,9-dihydro-6H-purin-6-one [Dennis 2018]; 2-amino-9-phenyl-8-sulfanyl-1,9-dihydro-6H-purin-6-one [Dennis 2018]; 2-[(2-amino-6-oxo-6,9-dihydro-1H-purin-8-yl)sulfanyl]-N-(3-chlorobenzyl)acetamide [Dennis 2018]; 2-[(2-amino-9-methyl-6-oxo-6,9-dihydro-1H-purin-8-yl)sulfanyl]-N-phenylacetamide [Dennis 2018]; 2-[[(2-amino-6-oxo-6,9-dihydro-1H-purin-8-yl)sulfanyl]methyl]benzonitrile [Dennis 2018]; 3-[[(2-amino-6-oxo-6,9-dihydro-1H-purin-8-yl)sulfanyl]methyl]benzonitrile [Dennis 2018]; 4-[2-[(2-amino-6-oxo-6,9-dihydro-1H-purin-8-yl)sulfanyl]ethyl]benzenesulfonamide [Dennis 2018]; 6-methylamino-5-nitrosoisocytosine [Dennis 2018]; 8-mercaptoguanine [Dennis 2018]; sulfamethoxazole [Dennis 2018]; tert-butyl (2-amino-6-oxo-6,9-dihydro-1H-purin-8-yl)acetate [Dennis 2018]; tert-butyl 2-(2-amino-6-oxo-6,9-dihydro-1H-purin-8-yl)propanoate [Dennis 2018]; [(2-amino-6-oxo-6,9-dihydro-1H-purin-8-yl)sulfanyl](phenyl)acetic acid [Dennis 2018]; [(2-amino-6-oxo-6,9-dihydro-1H-purin-8-yl)sulfanyl]acetic acid [Dennis 2018]; [(2-amino-9-methyl-6-oxo-6,9-dihydro-1H-purin-8-yl)sulfanyl]acetic acid [Dennis 2018]; computational insights into factor affecting the potency of diaryl sulfone analogs as Escherichia coli dihydropteroate synthase inhibitors. A statistically significant 3D-QSAR model of diaryl sulfone derivatives has been developed. Probable binding and interaction of diaryl sulfone compounds at the catalytic pocket of the enzyme are explored by molecular docking. DFT calculations helped to understand the probable stabilizing factor of the protein-ligand complex which affected the potency of drug candidates. The computed relative free energy difference between most potent and least potent sulfone compounds further emphasized [Das 2019]
Ki in Escherichia coli: 0.00013 mM for sulfamethoxazole [Roland 1979]; 0.00053 mM for sulfonamide [Roland 1979]; 0.0057 mM for sulfanilamide [Roland 1979]; KI values of sulfathiazole for wild-type and mutant enzyme [Vedantam 1998]
KM in Escherichia coli: 0.00012 mM for sulfamethoxazole [Roland 1979]; 0.00057 mM for 4-Aminobenzoate [Roland 1979]; 0.001 mM for sulfathiazole [Roland 1979]; 0.0048 mM for sulfanilamide [Roland 1979]; 0.0025 mM for 4-Aminobenzoic acid [Richey 1969, Richey 1971]; values for recombinant enzymes [Vedantam 1998]
Specific activity in Escherichia coli: 1-2 µmol/min/mg [Roland 1979]; 30 µmol/min/mg [Richey 1969, Richey 1971]; specific activity in different strains [Vedantam 1998]; 0.0000483 µmol/min/mg (crude extract of Escherichia coli MG1655) [Vedantam 1998]
Variants in Escherichia coli: D96N (mutation improves phage display efficiency of the enzyme) [Brockmann 2005]; D96N/C137I/C172M/C242A (130fold improvement in phage display efficiency compared to wild-type enzyme) [Brockmann 2005]
Molecular weight in Escherichia coli: 50000 Da (gel filtration) [Richey 1969]; 52000 Da (polyacrylamide gel electrophoresis) [Richey 1971]
pH optimum in Escherichia coli: 8.5 [Richey 1969, Richey 1971]
pH range in Escherichia coli: 7-10.5 (70% of maximal activity at pH 7.0 and 10.5) [Richey 1971]
Temperature optimum in Escherichia coli: 37 °C (assay at) [Richey 1969, Richey 1971]
Thermal stability in Escherichia coli: 100 °C [Richey 1969]; 100 °C (60 min, 75% loss of activity) [Richey 1971]
Storage in Escherichia coli: -20°C, sucrose, indefinitely stable [Richey 1971]
Crystal structure in Escherichia coli: in complex with inhibitors [Dennis 2018]
Cloning in Escherichia coli: engineering dihydropteroate synthase for efficient expression on M13 phage [Brockmann 2005]
Purification in Escherichia coli: gel filtration on Sephadex G-100 [Roland 1979, Richey 1969]; precipitation with ammonium sulfate followed by column chromatography [Richey 1971]; Q-Sepharose column [Vedantam 1998]
Names used in Escherichia coli: DHPS [Brockmann 2005, Nasr 2020, Dennis 2018, Das 2019]; dihydropteroate synthase [Dennis 2018]

Protein in Bacillus anthracis: folP (Q81VW8) [Babaoglu 2004, Valderas 2008, Hammoudeh 2014, Zhao 2016]; studied in [Qi 2011, Zhao 2012, Yun 2012, Capasso 2014, Nambiar 2020]
Reaction and mechanism in Bacillus anthracis: (7,8-dihydropterin-6-yl)methyl diphosphate + 4-aminobenzoate = diphosphate + 7,8-dihydropteroate (the reaction catalyzed by DHPS involves a nucleophilic attack by the amino nitrogen of 4-aminobenzoate on the exocyclic methyl carbon of DHPP. This results in the formation of the N-C bond and the elimination of the pyrophosphate moiety as a leaving group. A partial carbocation intermediate is believed to form at the extra-cyclic methylene in the transition state, which is stabilized by delocalization of the charge in the adjacent double bond of the pterin ring. Evidence supporting transient carbocation intermediate is shown by the inability of the oxidized form of DHPP (pterin-6-hydroxymethyl pyrophosphate) to act as a DHPS substrate) [Qi 2011]; (7,8-dihydropterin-6-yl)methyl diphosphate + 4-aminobenzoate = diphosphate + 7,8-dihydropteroate (SN1 reaction mechanism via formation of a novel cationic pterin intermediate, quantum chemical modelling of the initial step, overview. Two conserved loops generate a substructure during catalysis that creates a specific binding pocket for 4-aminobenzoic acid, one of the two DHPS substrates. The carboxylate moiety of 4-aminobenzoic acid is accommodated by Ser221 and the helix dipole of helix alphaLoop7) [Yun 2012]
Natural substrates and products in Bacillus anthracis: (2-amino-4-hydroxy-7,8-dihydropteridin-6-yl)methyl diphosphate + 4-aminobenzoate -> diphosphate + 7,8-dihydropteroate [Qi 2011, Zhao 2012, Yun 2012]; (7,8-dihydropterin-6-yl)methyl diphosphate + 4-aminobenzoate -> diphosphate + 7,8-dihydropteroate [Hammoudeh 2014, Capasso 2014, Nambiar 2020]
Substrates and products in Bacillus anthracis: 6-hydroxymethyl-7,8-dihydropterin diphosphate + 4-aminobenzoate -> diphosphate + 7,8-dihydropteroate (pH 7.5, folate biosynthesis; product: coupled with diphosphate-dependent phosphofructokinase, aldolase, triosephosphate isomerase, alpha-glycerophosphate dehydrogenase, in presence of NADH and D-fructose 6-phosphate, decrease in NADH monitored as change of absorbance at 340 nm) [Valderas 2008]; dapson + Mg-6-hydroxymethyl-7,8-dihydropterin diphosphate -> diphosphate + 2-amino-6-[([4-[(4-aminophenyl)sulfonyl]phenyl]amino)methyl]-7,8-dihydropteridin-4(3H)-one [Valderas 2008]; sulfadiazine + 6-hydroxymethyl-7,8-dihydropterin diphosphate -> diphosphate + 4-[[(2-amino-4-oxo-3,4,7,8-tetrahydropteridin-6-yl)methyl]amino]-N-pyrimidin-2-ylbenzenesulfonamide [Valderas 2008]; sulfamethizole + 6-hydroxymethyl-7,8-dihydropterin diphosphate -> diphosphate + 4-[[(2-amino-4-oxo-3,4,7,8-tetrahydropteridin-6-yl)methyl]amino]-N-(5-methyl-1,3,4-thiadiazol-2-yl)benzenesulfonamide [Valderas 2008]; sulfamethizole + 6-hydroxymethyl-7,8-dihydropterin diphosphate -> ? [Valderas 2008]; sulfamethoxazole + 6-hydroxymethyl-7,8-dihydropterin diphosphate -> diphosphate + 4-[[(2-amino-4-oxo-3,4,7,8-tetrahydropteridin-6-yl)methyl]amino]-N-(5-methylisoxazol-3-yl)benzenesulfonamide [Valderas 2008]; sulfanilamide + 6-hydroxymethyl-7,8-dihydropterin diphosphate -> diphosphate + 4-[[(2-amino-4-oxo-3,4,7,8-tetrahydropteridin-6-yl)methyl]amino]benzenesulfonamide [Valderas 2008]; sulfathiazole + 6-hydroxymethyl-7,8-dihydropterin diphosphate -> diphosphate + 4-[[(2-amino-4-oxo-3,4,7,8-tetrahydropteridin-6-yl)methyl]amino]-N-1,3-thiazol-2-ylbenzenesulfonamide [Valderas 2008]; sulfisoxazole + 6-hydroxymethyl-7,8-dihydropterin diphosphate -> ? [Valderas 2008]
Metals and ions in Bacillus anthracis: Mg2+ (required) [Qi 2011, Zhao 2012]
Activators (+) in Bacillus anthracis: Sulfadiazine (reaction rate increased by sulfadiazine sodium salt, sulfamethoxazole, sulfamethazole, sulfanilamide, sulfathiazole sodium salt in presence of both substrates) [Valderas 2008]; sulfamethoxazole (reaction rate increased by sulfadiazine sodium salt, sulfamethoxazole, sulfamethazole, sulfanilamide, sulfathiazole sodium salt in presence of both substrates) [Valderas 2008]; sulfanilamide (reaction rate increased by sulfadiazine sodium salt, sulfamethoxazole, sulfamethazole, sulfanilamide, sulfathiazole sodium salt in presence of both substrates) [Valderas 2008]; sulfathiazole (reaction rate increased by sulfadiazine sodium salt, sulfamethoxazole, sulfamethazole, sulfanilamide, sulfathiazole sodium salt in presence of both substrates) [Valderas 2008]
Inhibitors (-) in Bacillus anthracis: 5-nitro-6-methylamino-isocytosine [Babaoglu 2004]; 6-hydroxymethylpterin monophosphate (6HMP, competitive inhibitor, 6-hydroxymethyl-7,8-dihydropterin diphosphate analogue) [Valderas 2008]; no inhibition by sulfadiazine sodium salt, sulfamethoxazole, sulfamethazole, sulfanilamide, sulfathiazole sodium salt in presence of both substrates [Valderas 2008]; compounds 4-([(2-amino-4-oxo-3,4-dihydro-pyrido[2,3-d]pyrimidin-6-yl)-(2-phosphono-ethyl)-amino]-methyl)-benzoic acid and 4-([(2-amino-4-oxo-3,4-dihydro-pyrido[2,3-d]pyrimidin-6-yl)-(3-phosphono-propyl)-amino]-methyl)-benzoic acid are inactive in inhibition of DHPS, sp2 centers are required at the pterin 5-6 positions for inhibition [Qi 2011]; potassium 4-([(2-amino-4-oxo-3,4-dihydro-pyrido[2,3-d]pyrimidin-6-yl)-(2-phosphonoethyl)-amino]-methyl)-benzoate (the oxidized analogue shows significant DHPS inhibition and significant antimicrobial activity) [Qi 2011]; potassium 4-([(2-amino-4-oxo-3,4-dihydro-pyrido[2,3-d]pyrimidin-6-yl)-(3-phosphonopropyl)-amino]-methyl)-benzoate (the oxidized analogue shows significant DHPS inhibition and significant antimicrobial activity) [Qi 2011]; Sulfonamides (act as competitive inhibitors with respect to the 4-amino benzoic acid substrate within the DHPS enzyme active site. The 4-amino benzoic acid/sulfonamide binding site is formed close to the protein surface by flexible protein loops facilitating rapid development of sulfonamide resistance. Study of inhibitors designed to target the conserved central pterin binding site within DHPS, molecular dynamics simulation and molecular modeling, overview. Design and synthesis of transition state analogues with ability to mimic the intermediate transient carbocation by the incorporation of a basic amine at the 6-position of the pterin ring) [Qi 2011]; (7-amino-1-methyl-4,5-dioxo-1,4,5,6-tetrahydropyrimido[4,5-c]pyridazin-3-yl)acetic acid [Zhao 2012]; (7-amino-4,5-dioxo-1,4,5,6-tetrahydropyrimido[4,5-c]pyridazin-3-yl)acetic acid [Zhao 2012]; 2-(7-amino-1-methyl-4,5-dioxo-1,4,5,6-tetrahydropyrimido[4,5-c]pyridazin-3-yl)propanoic acid [Zhao 2012]; 2-(7-amino-4,5-dioxo-1,4,5,6-tetrahydropyrimido[4,5-c]pyridazin-3-yl)propanoic acid [Zhao 2012]; 3-(7-amino-1-methyl-4,5-dioxo-1,4,5,6-tetrahydropyrimido[4,5-c]pyridazin-3-yl)butanoic acid [Zhao 2012]; 3-(7-amino-1-methyl-4,5-dioxo-1,4,5,6-tetrahydropyrimido[4,5-c]pyridazin-3-yl)propanoic acid [Zhao 2012]; 3-(7-amino-4,5-dioxo-1,4,5,6-tetrahydropyrimido[4,5-c]pyridazin-3-yl)propanoic acid [Zhao 2012]
Inhibitors (-) in Bacillus anthracis: 7-amino-1-methyl-4,5-dioxo-1,4,5,6-tetrahydropyrimido[4,5-c]pyridazine-3-carboxylic acid [Zhao 2012]; a series of 4,5-dioxo-1,4,5,6-tetrahydropyrimido[4,5-c]pyridazines are designed to improve binding affinity as dihydropteroate synthase inhibitors, overview. The N-methyl ring substitution is removed to improve binding within the pterin pocket, and the length of the side chain carboxylic acid is optimized to fully engage the diphosphate binding site. Evaluation by evaluated an enzyme activity assay, X-ray crystallography, isothermal calorimetry, and surface plasmon resonance to obtain a comprehensive understanding of the binding interactions from structural, kinetic, and thermodynamic perspectives [Zhao 2012]; structural, computational and mutagenesis studies on the catalytic and resistance mechanisms of DHPS with sulfonamide antibiotics, overview [Yun 2012]; 2-(7-amino-1-methyl-4,5-dioxo-1,4,5,6-tetrahydropyrimido[4,5-c]pyridazin-3-yl)propanoic acid (86% inhibition at 0.25 mM) [Hammoudeh 2014]; N-(4-(trifluoromethyl)-benzylidene)-1-(4-(trifluoromethyl))benzylamine (complete inhibition at 0.25 mM) [Hammoudeh 2014]; sulfacetamide (competitive inhibitor) [Capasso 2014]; sulfamethoxazole (competitive inhibitor) [Capasso 2014]; sulfathiazole (competitive inhibitor) [Capasso 2014]; sulfisomidine (competitive inhibitor) [Capasso 2014]; sulfonamide (competitive inhibitor) [Capasso 2014]; 2-amino-6-[[4-(4-aminobenzene-1-sulfonyl)anilino]methyl]pteridin-4(1H)-one [Zhao 2016]; 4-[[(2-amino-4-oxo-1,4-dihydropteridin-6-yl)methyl]amino]-N-(2,6-dimethoxypyrimidin-4-yl)benzene-1-sulfonamide [Zhao 2016]; 4-[[(2-amino-4-oxo-1,4-dihydropteridin-6-yl)methyl]amino]-N-(3,4-dimethyl-1,2-oxazol-5-yl)benzene-1-sulfonamide [Zhao 2016]; 4-[[(2-amino-4-oxo-1,4-dihydropteridin-6-yl)methyl]amino]-N-(5,6-dimethoxypyrimidin-4-yl)benzene-1-sulfonamide [Zhao 2016]; 4-[[(2-amino-4-oxo-1,4-dihydropteridin-6-yl)methyl]amino]-N-(5-methyl-1,2-oxazol-3-yl)benzene-1-sulfonamide [Zhao 2016]; 4-[[(2-amino-4-oxo-1,4-dihydropteridin-6-yl)methyl]amino]-N-(pyridin-2-yl)benzene-1-sulfonamide [Zhao 2016]; 4-[[(2-amino-4-oxo-1,4-dihydropteridin-6-yl)methyl]amino]-N-(pyrimidin-2-yl)benzene-1-sulfonamide [Zhao 2016]; ampicillin [Zhao 2016]; chloramphenicol [Zhao 2016]; N-(4-[[(2-amino-4-oxo-1,4-dihydropteridin-6-yl)methyl]amino]benzene-1-sulfonyl)acetamide [Zhao 2016]; trimethroprim [Zhao 2016]; the association rates of pterin diphosphate are mostly unaffected by the osmolytes, except for a 2fold decrease in the presence of 1 M trehalose [Nambiar 2020]
Ki in Bacillus anthracis: 0.0036 mM for 6-hydroxymethylpterin monophosphate (100 microM 4-aminobenzoate) [Valderas 2008]
IC50 in Bacillus anthracis: 0.05 mM for 2-(7-amino-1-methyl-4,5-dioxo-1,4,5,6-tetrahydropyrimido[4,5-c]pyridazin-3-yl)propanoic acid (at pH 7.6 and 37°C) [Hammoudeh 2014]; 0.0019 mM for 4-[[(2-amino-4-oxo-1,4-dihydropteridin-6-yl)methyl]amino]-N-(2,6-dimethoxypyrimidin-4-yl)benzene-1-sulfonamide (pH and temperature not specified in the publication, fluorescence polarization based competition binding assay, in presence of 2 mM sodium diphosphate) [Zhao 2016]; 0.0025 mM for 4-[[(2-amino-4-oxo-1,4-dihydropteridin-6-yl)methyl]amino]-N-(pyridin-2-yl)benzene-1-sulfonamide (pH and temperature not specified in the publication, fluorescence polarization based competition binding assay, in presence of 2 mM sodium diphosphate) [Zhao 2016]; 0.0034 mM for 4-[[(2-amino-4-oxo-1,4-dihydropteridin-6-yl)methyl]amino]-N-(5-methyl-1,2-oxazol-3-yl)benzene-1-sulfonamide (pH and temperature not specified in the publication, fluorescence polarization based competition binding assay, in presence of 2 mM sodium diphosphate) [Zhao 2016]; 0.0081 mM for 4-[[(2-amino-4-oxo-1,4-dihydropteridin-6-yl)methyl]amino]-N-(3,4-dimethyl-1,2-oxazol-5-yl)benzene-1-sulfonamide (pH and temperature not specified in the publication, fluorescence polarization based competition binding assay) [Zhao 2016]; 0.0094 mM for 4-[[(2-amino-4-oxo-1,4-dihydropteridin-6-yl)methyl]amino]-N-(pyrimidin-2-yl)benzene-1-sulfonamide (pH and temperature not specified in the publication, fluorescence polarization based competition binding assay, in presence of 2 mM sodium diphosphate) [Zhao 2016]; 0.0113 mM for 2-amino-6-[[4-(4-aminobenzene-1-sulfonyl)anilino]methyl]pteridin-4(1H)-one (pH and temperature not specified in the publication, fluorescence polarization based competition binding assay, in presence of 2 mM sodium diphosphate) [Zhao 2016]; 0.0115 mM for 4-[[(2-amino-4-oxo-1,4-dihydropteridin-6-yl)methyl]amino]-N-(5,6-dimethoxypyrimidin-4-yl)benzene-1-sulfonamide (pH and temperature not specified in the publication, fluorescence polarization based competition binding assay, in presence of 2 mM sodium diphosphate) [Zhao 2016]; 0.0152 mM for 4-[[(2-amino-4-oxo-1,4-dihydropteridin-6-yl)methyl]amino]-N-(5,6-dimethoxypyrimidin-4-yl)benzene-1-sulfonamide (pH and temperature not specified in the publication, fluorescence polarization based competition binding assay) [Zhao 2016]; 0.0171 mM for N-(4-[[(2-amino-4-oxo-1,4-dihydropteridin-6-yl)methyl]amino]benzene-1-sulfonyl)acetamide (pH and temperature not specified in the publication, fluorescence polarization based competition binding assay, in presence of 2 mM sodium diphosphate) [Zhao 2016]
IC50 in Bacillus anthracis: 0.0178 mM for 2-amino-6-[[4-(4-aminobenzene-1-sulfonyl)anilino]methyl]pteridin-4(1H)-one (pH and temperature not specified in the publication, fluorescence polarization based competition binding assay, without sodium diphosphate) [Zhao 2016]; 0.0186 mM for N-(4-[[(2-amino-4-oxo-1,4-dihydropteridin-6-yl)methyl]amino]benzene-1-sulfonyl)acetamide (pH and temperature not specified in the publication, fluorescence polarization based competition binding assay) [Zhao 2016]; 0.0193 mM for 4-[[(2-amino-4-oxo-1,4-dihydropteridin-6-yl)methyl]amino]-N-(pyrimidin-2-yl)benzene-1-sulfonamide (pH and temperature not specified in the publication, fluorescence polarization based competition binding assay, without sodium diphosphate) [Zhao 2016]; 0.0206 mM for 4-[[(2-amino-4-oxo-1,4-dihydropteridin-6-yl)methyl]amino]-N-(5-methyl-1,2-oxazol-3-yl)benzene-1-sulfonamide (pH and temperature not specified in the publication, fluorescence polarization based competition binding assay, without sodium diphosphate) [Zhao 2016]; 0.0225 mM for 4-[[(2-amino-4-oxo-1,4-dihydropteridin-6-yl)methyl]amino]-N-(3,4-dimethyl-1,2-oxazol-5-yl)benzene-1-sulfonamide (pH and temperature not specified in the publication, fluorescence polarization based competition binding assay) [Zhao 2016]; 0.0268 mM for 4-[[(2-amino-4-oxo-1,4-dihydropteridin-6-yl)methyl]amino]-N-(2,6-dimethoxypyrimidin-4-yl)benzene-1-sulfonamide (pH and temperature not specified in the publication, fluorescence polarization based competition binding assay, without sodium diphosphate) [Zhao 2016]
KM in Bacillus anthracis: 0.000058 mM for dapson (in absence of 4-aminobenzoate) [Valderas 2008]; 0.00033 mM for sulfathiazole (in absence of 4-aminobenzoate) [Valderas 2008]; 0.0006 mM for sulfanilamide (in absence of 4-aminobenzoate) [Valderas 2008]; 0.0007 mM for sulfamethizole (in absence of 4-aminobenzoate) [Valderas 2008]; 0.0015 mM for sulfisoxazole (in absence of 4-aminobenzoate) [Valderas 2008]; 0.0026 mM for 4-Aminobenzoate (20 microM DHP-PP, 25 °C) [Valderas 2008]; 0.0027 mM for 6-hydroxymethyl-7,8-dihydropterin diphosphate (100 microM 4-aminobenzoate, 25 °C) [Valderas 2008]; 0.0027 mM for sulfamethoxazole (in absence of 4-aminobenzoate) [Valderas 2008]; 0.00289 mM for Sulfadiazine (in absence of 4-aminobenzoate) [Valderas 2008]
kcat in Bacillus anthracis: linear dependency on DHPS concentration when concentration of enzyme versus initial velocity in the coupled enzymatic assay [Valderas 2008]; 0.0578 s-1 for dapson (in absence of 4-aminobenzoate) [Valderas 2008]; 0.079 s-1 for sulfamethizole (in absence of 4-aminobenzoate) [Valderas 2008]; 0.08 s-1 for sulfanilamide (in absence of 4-aminobenzoate) [Valderas 2008]; 0.0887 s-1 for sulfathiazole (in absence of 4-aminobenzoate) [Valderas 2008]; 0.109 s-1 for 4-Aminobenzoate (100 microM DHP-PP, 25 °C) [Valderas 2008]; 0.11 s-1 for sulfisoxazole (in absence of 4-aminobenzoate) [Valderas 2008]; 0.12 s-1 for sulfamethoxazole (in absence of 4-aminobenzoate) [Valderas 2008]; 0.1243 s-1 for Sulfadiazine (in absence of 4-aminobenzoate) [Valderas 2008]
Specific activity in Bacillus anthracis: 0.906 +/-0.002 microM/min, with respect to dapson, in absence of 4-aminobenzoate [Valderas 2008]; 1.24 +/-0.03 microM/min, with respect to sulfamethizole, in absence of 4-aminobenzoate [Valderas 2008]; 1.26 +/-0.07 microM/min, with respect to sulfanilamide, in absence of 4-aminobenzoate [Valderas 2008]; 1.39 +/-0.01 microM/min, with respect to sulfathiazole, in absence of 4-aminobenzoate [Valderas 2008]; 1.71 +/-0.03 microM/min, with respect to 4-aminobenzoate [Valderas 2008]; 1.80 +/-0.03 microM/min, with respect to sulfisoxazole, in absence of 4-aminobenzoate [Valderas 2008]; 1.88 +/-0.05 microM/min, with respect to sulfamethoxazole, in absence of 4-aminobenzoate [Valderas 2008]; 1.947 +/-0.03 microM/min, with respect to sulfadiazine, in absence of 4-aminobenzoate [Valderas 2008]
Function in Bacillus anthracis: the 4-amino benzoic acid/sulfonamide binding site is formed close to the protein surface by flexible protein loops [Qi 2011]; evolution (dihydropteroate synthase is a key enzyme in the folate pathway of bacteria and primitive eukaryotes) [Yun 2012]; metabolism (dihydropteroate synthase is a key enzyme in the folate pathway of bacteria and primitive eukaryotes) [Yun 2012]
pH optimum in Bacillus anthracis: 7.6 (assay at) [Qi 2011, Zhao 2012]
Temperature optimum in Bacillus anthracis: 37 °C (assay at) [Qi 2011, Zhao 2012]
Cloning in Bacillus anthracis: crystal structure of the liganded enzyme and of the enzyme in complex with 6-hydroxymethyl-pterine-diphosphate, 6-hydroxymethyl-pterine-monophosphate, 6-methylamino-5-nitroisocytosine, or pteroic acid. Hanging drop vapor diffusion method, the crystals are space group P6(2)22 with cell dimensions a = b = 97.4 A, c = 263.6 A [Babaoglu 2004]; expression in Escherichia coli BL21 [Nambiar 2020]
Purification in Bacillus anthracis: His-tagged recombinant protein by fast-performance liquid chromatography [Valderas 2008]
Application in Bacillus anthracis: molecular biology (established coupled enzymatic assay for kinetic analyses of DHPS activity (coupled to pyrophosphate-dependent phosphofructokinase, aldolase, triosephosphate isomerase, alpha-glycerophosphate dehydrogenase) in presence or absence of activity-modulating compounds) [Valderas 2008]; drug development (targeting approach of the dihydropteroate synthase enzyme, which serves as the site of action for the sulfonamide class of antimicrobial agents, exploring a class of transition state mimics, that can bind to the pterin, phosphate and para-amino binding sites, as trivalent inhibitors, binding modeling, overview) [Qi 2011]
Names used in Bacillus anthracis: DHPS [Valderas 2008, Qi 2011, Yun 2012, Hammoudeh 2014, Capasso 2014, Zhao 2016, Nambiar 2020]; dihydropteroate synthase [Valderas 2008]; FolP [Valderas 2008, Hammoudeh 2014]; DHP synthase [Capasso 2014]

References:
[Roland 1979] Roland, S.; Ferone, R.; Harvey, R.J.; Styles, V.L.; Morrison, R.W. The characteristics and significance of sulfonamides as substrates for Escherichia coli dihydropteroate synthase (1979), J. Biol. Chem., 254, 10337-10345.
[Richey 1969] Richey, D.P.; Brown, G.M. The biosynthesis of folic acid. IX. Purification and properties of the enzymes required for the formation of dihydropteroic acid (1969), J. Biol. Chem., 244, 1582-1592.
[Richey 1971] Richey, D.P.; Brown, G.M. Hydroxymethyldihydropteridine pyrophosphokinase and dihydropteroate synthetase from Escherichia coli (1971), Methods Enzymol., 18B, 765-771.
[Vedantam 1998] Vedantam, G.; Nichols, B.P. Characterization of a mutationally altered dihydropteroate synthase contributing to sulfathiazole resistance in Escherichia coli (1998), Microb. Drug Resist., 4, 91-97.
[Eagon 1989] Eagon, R.G.; McManus, A.T. Phosphanilic acid inhibits dihydropteroate synthase (1989), Antimicrob. Agents Chemother., 33, 1936-1938.
[Brockmann 2005] Brockmann, E.C.; Lamminmaki, U.; Saviranta, P. Engineering dihydropteroate synthase (DHPS) for efficient expression on M13 phage (2005), Biochim. Biophys. Acta, 1724, 146-154.
[Babaoglu 2004] Babaoglu, K.; Qi, J.; Lee, R.E.; White, S.W. Crystal structure of 7,8-dihydropteroate synthase from Bacillus anthracis: mechanism and novel inhibitor design (2004), Structure, 12, 1705-1717.
[Valderas 2008] Valderas, M.W.; Andi, B.; Barrow, W.W.; Cook, P.F. Examination of intrinsic sulfonamide resistance in Bacillus anthracis: a novel assay for dihydropteroate synthase (2008), Biochim. Biophys. Acta, 1780, 848-853.
[Qi 2011] Qi, J.; Virga, K.G.; Das, S.; Zhao, Y.; Yun, M.K.; White, S.W.; Lee, R.E. Synthesis of bi-substrate state mimics of dihydropteroate synthase as potential inhibitors and molecular probes (2011), Bioorg. Med. Chem., 19, 1298-1305.
[Zhao 2012] Zhao, Y.; Hammoudeh, D.; Yun, M.K.; Qi, J.; White, S.W.; Lee, R.E. Structure-based design of novel pyrimido[4,5-c]pyridazine derivatives as dihydropteroate synthase inhibitors with increased affinity (2012), ChemMedChem, 7, 861-870.
[Yun 2012] Yun, M.; Wu, Y.; Li, Z.; Zhao, Y.; Waddell, M.; Ferreira, A.; Lee, R.; Bashford, D.; White, S. Catalysis and sulfa drug resistance in dihydropteroate synthase (2012), Science, 335, 1110-1114.
[Hammoudeh 2014] Hammoudeh, D.I.; Date, M.; Yun, M.K.; Zhang, W.; Boyd, V.A.; Viacava Follis, A.; Griffith, E.; Lee, R.E.; Bashford, D.; White, S.W. Identification and characterization of an allosteric inhibitory site on dihydropteroate synthase (2014), ACS Chem. Biol., 9, 1294-1302.
[Capasso 2014] Capasso, C.; Supuran, C.T. Sulfa and trimethoprim-like drugs - antimetabolites acting as carbonic anhydrase, dihydropteroate synthase and dihydrofolate reductase inhibitors (2014), J. Enzyme Inhib. Med. Chem., 29, 379-387.
[Nasr 2020] Nasr, T.; Bondock, S.; Ibrahim, T.M.; Fayad, W.; Ibrahim, A.B.; AbdelAziz, N.A.; Sakr, T.M. New acrylamide-sulfisoxazole conjugates as dihydropteroate synthase inhibitors (2020), Bioorg. Med. Chem., 28, 115444 .
[Zhao 2016] Zhao, Y.; Shadrick, W.R.; Wallace, M.J.; Wu, Y.; Griffith, E.C.; Qi, J.; Yun, M.K.; White, S.W.; Lee, R.E. Pterin-sulfa conjugates as dihydropteroate synthase inhibitors and antibacterial agents (2016), Bioorg. Med. Chem. Lett., 26, 3950-3954 .
[Dennis 2018] Dennis, M.L.; Lee, M.D.; Harjani, J.R.; Ahmed, M.; DeBono, A.J.; Pitcher, N.P.; Wang, Z.C.; Chhabra, S.; Barlow, N.; Rahmani, R.; Cleary, B.; Dolezal, O.; Hattarki, M.; Aurelio, L.; Shonberg, J.; Graham, B.; Peat, T.S.; Baell, J.B.; Swarbrick, J.D. 8-Mercaptoguanine derivatives as inhibitors of dihydropteroate synthase (2018), Chemistry, 24, 1922-1930 .
[Das 2019] Das, B.K.; Pv, P.; Chakraborty, D. Computational insights into factor affecting the potency of diaryl sulfone analogs as Escherichia coli dihydropteroate synthase inhibitors (2019), Comput. Biol. Chem., 78, 37-52 .
[Nambiar 2020] Nambiar, D.; Sharma, O.; Duff, M.R.; Howell, E.E. Effects of osmolytes on ligand binding to dihydropteroate synthase from Bacillus anthracis (2020), J. Phys. Chem. B, 124, 6212-6224 .